CCDC174 (chromosome 3 open reading frame 19)
Signalling relations curated in SPIKE. Organism: Homo sapiens.

Interacts with: EIF4A3 (IP) [PMID 16189514]